L-arginine biosynthesis IV (archaea)

Organisms with evidence: Sulfolobus acidocaldarius, Homo sapiens, Bacillus subtilis subsp. subtilis str. 168, Saccharomyces cerevisiae S288C, Escherichia coli str. K-12 substr. MG1655, Bacillus subtilis, Arabidopsis thaliana, Halobacterium salinarum, Mycoplasmoides pneumoniae M129, Saccharomyces cerevisiae
Source: MetaCyc

Reaction steps:
1. L-glutamate + an [amino group carrier protein]-C-terminal-L-glutamate + ATP => an [amino group carrier protein]-C-terminal-γ-(L-glutamyl)-L-glutamate + ADP + phosphate + H+ (EC 6.3.2.60; RXN-15003)
   enzyme: glutamate--[amino group carrier protein] ligase [Sulfolobus acidocaldarius], encoded by argX (Saci_1621)
2. an [amino group carrier protein]-C-terminal-γ-(L-glutamyl)-L-glutamate + ATP => an [amino group carrier protein]-C-terminal-γ-(5-phospho-L-glutamyl)-L-glutamate + ADP (EC 2.7.2.19; RXN-15005)
   enzyme: [LysW]-L-glutamate 5-kinase [Sulfolobus acidocaldarius], encoded by lysZ (Saci_0751)
3. an [amino group carrier protein]-C-terminal-γ-(5-phospho-L-glutamyl)-L-glutamate + NADPH + H+ => an [amino group carrier protein]-C-terminal-γ-(L-glutamate 5-semialdehyde-2-yl)-L-glutamate + NADP+ + phosphate (EC 1.2.1.106; RXN-15006)
   enzyme: [LysW]-L-glutamate 5-phosphate reductase [Sulfolobus acidocaldarius], encoded by lysY (Saci_0750)
4. L-glutamate + an [amino group carrier protein]-C-terminal-γ-(L-glutamate 5-semialdehyde-2-yl)-L-glutamate <=> an [amino group carrier protein]-C-terminal-γ-(L-ornithyl)-L-glutamate + 2-oxoglutarate (EC 2.6.1.124; RXN-15007)
   enzyme: [LysW]-L-glutamate 5-semialdehyde transaminase [Sulfolobus acidocaldarius], encoded by lysJ (Saci_0755)
5. an [amino group carrier protein]-C-terminal-γ-(L-ornithyl)-L-glutamate + H2O => L-ornithine + an [amino group carrier protein]-C-terminal-L-glutamate (EC 3.5.1.132; RXN-15004)
   enzyme: L-2-aminoadipate carrier protein]-L-ornithine ornithine-hydrolase [Sulfolobus acidocaldarius], encoded by lysK (Saci_0756)
6. 2 ATP + L-glutamine + hydrogencarbonate + H2O => L-glutamate + carbamoyl phosphate + 2 ADP + phosphate + 2 H+ (EC 6.3.5.5; CARBPSYN-RXN)
   enzyme: carbamoyl-phosphate synthetase, gene not recorded (protein carbamoyl-phosphate synthetase A large subunit + carbamoyl-phosphate synthetase A small subunit); cofactors: Mg2+; activated by K+; inhibited by tetraethylammonium, triethanolamine, Li+, tris, L-arginine, tetramethylammonium
   enzyme: glutamine-dependent carbamoyl-phosphate synthase [Homo sapiens], encoded by CAD (P27708); located in cytoplasm
   enzyme: carbamoyl-phosphate synthase (glutamine-hydrolysing) [Bacillus subtilis], encoded by pyrAA (BSU15510) + pyrAB (BSU15520)
   enzyme: carbamoyl phosphate synthase [Saccharomyces cerevisiae], encoded by URA2 (YJL130C); inhibited by UTP (allosteric); located in cytosol
   enzyme: carbamoyl phosphate synthetase [Escherichia coli], encoded by carB (b0033) + carA (b0032); cofactors: Mg2+; activated by L-ornithine (allosteric), IMP (allosteric), ammonium (allosteric), K+; inhibited by UMP (allosteric), acivicin, cyanate (competitive), 6-diazo-5-oxo-L-norleucine, L-2-amino-4-oxo-5-chloropentanoate, L-azaserine; located in cytosol
   enzyme: carbamoyl-phosphate synthetase [Saccharomyces cerevisiae], encoded by CPA1 (YOR303W) + CPA2 (YJR109C)
   enzyme: carbamoyl phosphate synthetase [Bacillus subtilis], encoded by carB, carA
7. L-ornithine + carbamoyl phosphate <=> H+ + L-citrulline + phosphate (EC 2.1.3.3; ORNCARBAMTRANSFER-RXN)
   enzyme: ornithine carbamoyltransferase [Arabidopsis thaliana], encoded by OTC (At1g75330)
   enzyme: ornithine carbamoyltransferase [Homo sapiens], encoded by OTC (P00480); activated by 2-mercaptoethanol; inhibited by Zn2+, L-norvaline (competitive), L-dithiothreitol; located in cytoplasm, mitochondrial lumen, mitochondrion
   enzyme: L-ornithine carbamoyltransferase [Sulfolobus acidocaldarius], encoded by argF (Saci_1408)
   enzyme: ornithine carbamoyltransferase, catabolic [Halobacterium salinarum], encoded by arcB (VNG_6315G); activated by L-arginine; inhibited by GTP, phosphate, AMP, ADP, ATP, CTP, UTP; located in cytosol
   enzyme: ornithine carbamoyltransferase, gene not recorded
   enzyme: ornithine carbamoyltransferase [Escherichia coli], encoded by argI (b4254); inhibited by L-norvaline, a sulfhydryl reagent, Zn2+ (competitive), phosphate, N-δ-(phosphonoacetyl)-L-ornithine; located in cytosol
   enzyme: ornithine carbamoyltransferase, catabolic [Mycoplasma pneumoniae], encoded by arcB (MPN_306); located in cytosol
   enzyme: ornithine carbamoyltransferase [Escherichia coli], encoded by argF (b0273); inhibited by N-δ-(phosphonoacetyl)-L-ornithine, a sulfhydryl reagent, Zn2+ (competitive); located in cytosol
   enzyme: ornithine carbamoyltransferase [Saccharomyces cerevisiae], encoded by ARG3 (YJL088W)
   enzyme: ornithine carbamoyltransferase, catabolic [Bacillus subtilis], encoded by argF; located in cytosol
   follows step 5
8. L-aspartate + L-citrulline + ATP => H+ + L-arginino-succinate + diphosphate + AMP (EC 6.3.4.5; ARGSUCCINSYN-RXN)
   enzyme: arginosuccinate synthetase, gene not recorded
   enzyme: argininosuccinate synthase [Homo sapiens], encoded by ASS1 (P00966); activated by Mg2+ (allosteric); located in cytoplasm
   enzyme: argininosuccinate synthase, gene not recorded (protein ArgG)
   enzyme: arginosuccinate synthetase [Bacillus subtilis], encoded by argG
   enzyme: arginosuccinate synthetase [Saccharomyces cerevisiae], encoded by ARG1
9. L-arginino-succinate <=> L-arginine + fumarate (EC 4.3.2.1; ARGSUCCINLYA-RXN)
   enzyme: argininosuccinase, gene not recorded
   enzyme: argininosuccinate lyase [Homo sapiens], encoded by ASL (P04424); located in cytoplasm
   enzyme: argininosuccinate lyase [Escherichia coli], encoded by argH (b3960); activated by Ni2+, Co2+; inhibited by a sulfhydryl reagent, Zn2+; located in cytosol
   enzyme: argininosuccinate lyase, gene not recorded
   enzyme: argininosuccinate lyase [Bacillus subtilis], encoded by argH
   enzyme: argininosuccinate lyase [Saccharomyces cerevisiae], encoded by ARG4

Genes (24): argX, lysZ, lysY, lysJ, lysK, CAD, pyrAA, pyrAB, URA2, carB, carA, CPA1, CPA2, OTC, argF, arcB, argI, ARG3, ASS1, argG, ARG1, ASL, argH, ARG4

Identifier: PWY-7400
Pathway class: L-arginine Biosynthesis
Expected taxonomic range: Archaea; Bacteria
Key reactions: L-2-aminoadipate carrier protein]-L-ornithine ornithine-hydrolase; glutamate--[amino group carrier protein] ligase
